EC 3.4.22.B50: papain-like proteinase 2 (BRENDA) (part 1 of 2)
Reaction: responsible for the cleavages located at the N-terminus of the replicase polyprotein
Class: Hydrolases > Acting on peptide bonds (peptidases) > Cysteine endopeptidases
Synonyms: Erv-C, ervatamin-C, mouse hepatitis virus papain-like proteinase 2, papain-like accessory proteases, papain-like cysteine proteinase, papain-like protease, papain-like protease domain 2, papain-like proteinase, PL2-PRO, PL2pro, PLP-2, PLP2, PLpro, SARS-coronavirus papain-like protease, SARS-CoV papain-like protease, SARS-CoV PLpro, severe acute respiratory syndrome coronavirus papain-like protease

Protein:
- Alphacoronavirus, Human coronavirus 229E, Human coronavirus NL63, Murine hepatitis virus, Murine coronavirus [Kanjanahaluethai 2004, Ziebuhr 2007, Chen 2007, Chaudhuri 2011, Wang 2011, Sun 2010, Mielech 2015]
- SARS-CoV; Alphacoronavirus, Alphacoronavirus SARS-CoV [Han 2005, Barretto 2005, Lindner 2005, Ratia 2006]
- from the Guangdong Province of China; Severe acute respiratory syndrome-related coronavirus [Baez-Santos 2015]
- i.e. mouse hepatitis virus; Murine coronavirus [Teng 1999, Kanjanahaluethai 2000]
- 1a (P0C6U8) (polyprotein; SARS-CoV); Severe acute respiratory syndrome-related coronavirus [Chou 2014]
- P83654; Tabernaemontana divaricata [Dutta 2013]
- rep (P0C6Y1); infectious bronchitis virus [Kong 2015]
- rep (P0C6Y4); porcine epidemic diarrhea virus [Xing 2013]
- rep (P0C6Y4) (polyprotein); porcine epidemic diarrhea virus [Chu 2018]
- rep (P19811); equine arteritis virus [van Kasteren 2013]
- rep (P19811) (polyprotein); equine arteritis virus, equine arteritis virus Bucyrus [van Kasteren 2015]

Reaction and mechanism:
- responsible for the cleavages located at the N-terminus of the replicase polyprotein (catalytic cycle and proposed chemical mechanism of the SARS-coronavirus papain-like protease catalyzed reaction, of the catalytic triad residues Cys112 acts as nucleophile, His273 functions as a general acid-base, and Asp287 is paired with histidine helping to align it and promote deprotonation of Cys112, structure-function relationship, overview); Severe acute respiratory syndrome-related coronavirus [Baez-Santos 2015]

Natural substrates and products:
- the enzyme is one of three distinct viral proteases (PLP1, PLP2 and 3CLpro) involved in processing of the replicase polyprotein; Murine coronavirus [Kanjanahaluethai 2000]
- FTKLAGGKISFS + H2O -> FTKLAG + GKISFS; Human coronavirus NL63 [Chaudhuri 2011]
- polyubiquitin + H2O -> monoubiquitin + ? (the enzyme cleaves Lys48- and Lys63-linked polyubiquitin to monoubiquitin but not linear polyubiquitin); infectious bronchitis virus [Kong 2015]
- replicase polyprotein + H2O -> ? (PLP2 cleaves a substrate encoding the first predicted membrane-spanning domain, MP1, of the replicase polyprotein. Processing the replicase polyprotein at this site generates the p150 replicase intermediate that is likely critical for embedding the replicase complex into cellular membranes. The enzyme acts efficiently in trans); Murine coronavirus [Kanjanahaluethai 2000]
- ubiquitin + H2O -> ?; equine arteritis virus [van Kasteren 2013]
- ubiquitin + H2O -> ? (the enzyme cleaves the LRGG tail of ubiquitin); Human coronavirus NL63 [Chaudhuri 2011]
- ubiquitin + H2O -> ? (the enzyme processes both K-48 and K-63 linked polyubiquitin chains); porcine epidemic diarrhea virus [Xing 2013]
- ubiquitinated RIG-I + H2O -> deubiquitinated RIG-I + ubiquitin; porcine epidemic diarrhea virus [Xing 2013]
- ubiquitinated STING + H2O -> deubiquitinated STING + ubiquitin; porcine epidemic diarrhea virus [Xing 2013]
- VAKQGAGFKRTY + H2O -> VAKQGA + GFKRTY; Human coronavirus NL63 [Chaudhuri 2011]

Substrates and products:
- Cys1715 is a catalytic residue of PLP2; Murine coronavirus [Kanjanahaluethai 2000]
- SARS-CoV PLP2 does not cleave HCoV.229E and IBV substrates; Alphacoronavirus, Alphacoronavirus SARS-CoV [Han 2005]
- no in vitro cleavage of the ORF 1a polyprotein in cis or in trans can be detected with PLP-2 expressed either as a polypeptide, including flanking viral sequences, or as an MBP fusion protein; Murine coronavirus [Teng 1999]
- proteolytic processing of the human coronavirus 229E. PL2pro is able to cleave the nsp1-nsp2 cleavage site. PL2pro plays a universal and essential proteolytic role that appears to be assisted by the PL1pro paralog at specific sites; Human coronavirus 229E [Ziebuhr 2007]
- the core domain of PLP2 has in vivo deubiquitinase and DeISGylation activity; Human coronavirus NL63 [Sun 2010]
- the enzyme cannot cleave Z-KAGG-7-amido-4-methylcoumarin; infectious bronchitis virus [Kong 2015]
- (E-EDANS)RELNGGAPI(K-DABCYL)S + H2O -> ?; Alphacoronavirus, Alphacoronavirus SARS-CoV [Barretto 2005]
- Abz-FRLKGGAPIKGV-N-(2,4-dinitrophenyl)-ethylenediamine + H2O -> ? (fluorogenic substrate); Alphacoronavirus, Alphacoronavirus SARS-CoV [Han 2005]
- azocasein + H2O -> ?; Tabernaemontana divaricata [Dutta 2013]
- BCoV substrate -> ?; Alphacoronavirus, Alphacoronavirus SARS-CoV [Han 2005]
- branched polyubiquitin chains + H2O -> ?; Alphacoronavirus, Alphacoronavirus SARS-CoV [Lindner 2005]
- Dabcyl-FKKKGGGDVKE-Edans + H2O -> ?; porcine epidemic diarrhea virus [Chu 2018]
- Dabcyl-FRLKGGAPIKGV-Edans + H2O -> ? (SARS-CoV-derived substrate); porcine epidemic diarrhea virus [Chu 2018]
- diubiquitin + H2O -> ?; Alphacoronavirus, Alphacoronavirus SARS-CoV [Barretto 2005]
- FRLKGG-4-nitroanilide + H2O -> FRLKGG + 4-nitroaniline; Severe acute respiratory syndrome-related coronavirus [Chou 2014]
- FRLKGGAPIKGV -> ? (12 mer oligopeptide containing Gly818-Ala819, 100% cleavage); Alphacoronavirus, Alphacoronavirus SARS-CoV [Han 2005]
- Gelatin + H2O -> ?; Tabernaemontana divaricata [Dutta 2013]
- ISG15-nsp2-fusion protein + H2O -> ?; Alphacoronavirus, Alphacoronavirus SARS-CoV [Lindner 2005]
- ISLKGGKIVSTC -> ? (12 mer oligopeptide containing Gly2740-Lys2741, 29% cleavage); Alphacoronavirus, Alphacoronavirus SARS-CoV [Han 2005]
- MHV substrate -> ?; Alphacoronavirus [Han 2005]
- N-benzoyl-Phe-Val-Arg-4-nitroanilide + H2O -> N-benzoyl-Phe-Val-Arg + 4-nitroaniline; Tabernaemontana divaricata [Dutta 2013]
- PLP2-MP1 precursor polyprotein + H2O -> MP1 + ?; Alphacoronavirus [Kanjanahaluethai 2004]
- RELNGGAVTRYV + H2O -> AVTYRV + RELNGG (12 mer oligopeptide containing Gly180-Ala181, 5% cleavage); Alphacoronavirus [Han 2005]
- RLRGG-7-amido-4-methylcoumarin + H2O -> RLRGG + 7-amino-4-methylcoumarin; equine arteritis virus [van Kasteren 2013]
- ubiquitin-7-amido-4-methylcoumarin + H2O -> ?; Alphacoronavirus, Alphacoronavirus SARS-CoV [Barretto 2005, Lindner 2005]
- ubiquitin-7-amido-4-trifluoro-methyl-coumarin + H2O -> ubiquitin + 7-amino-4-trifluoro-methyl-coumarin; porcine epidemic diarrhea virus [Chu 2018]
- ubiquitin-7-amido-4-trifluoromethylcoumarin + H2O -> ubiquitin + 7-amino-4-trifluoromethylcoumarin (the enzyme catalyzes proteolytic processing of the viral polyprotein and also shows significant in vitro deubiquitinating and de-ISGylating activities. The enzyme binds ubiquitin, the ubiquitin core makes mostly hydrophilic interactions with the enzyme, while the Leu-Arg-Gly-Gly C-terminus of ubiquitin is located in the catalytic cleft of the enzyme. The ubiquitin core binds to the palm, thumb and fingers domains of the enzyme, while its final four C-terminal residues bind into a narrow channel by a network of hydrogen bonds and reach towards the active site); Severe acute respiratory syndrome-related coronavirus [Chou 2014]
- ubiquitin-aminomethylcoumarin + H2O -> ?; equine arteritis virus [van Kasteren 2013]
- ubiquitinated branched peptides + H2O -> ?; Human coronavirus NL63 [Sun 2010]
- viral replicase polyprotein + H2O -> ? (PLP2 is responsible for processing both cleavage sites 2 and 3 to release nsp2 and nsp3. The cleavage sites are identified as FTKLAG-/-GKISFS for CS2 and VAKQGA-/-GFKRTY for CS3.); Human coronavirus NL63 [Chen 2007]
- Z-KKAG-7-amido-4-methylcoumarin + H2O -> Z-KKAG + 7-amino-4-methylcoumarin (the catalytic efficiency toward Z-KKAG-7-amido-4-methylcoumarin is 5times higher than that for Z-LRGG-7-amido-4-methylcoumarin); infectious bronchitis virus [Kong 2015]
- Z-LRGG-7-amido-4-methylcoumarin + H2O -> ?; Alphacoronavirus, Alphacoronavirus SARS-CoV [Lindner 2005]
- Z-LRGG-7-amido-4-methylcoumarin + H2O -> Z-LRGG + 7-amino-4-methylcoumarin; infectious bronchitis virus [Kong 2015]

Metals and ions:
- no effect by Mg2+, Ca2+, Mn2+, Co2+, and Ni2+; Severe acute respiratory syndrome-related coronavirus [Baez-Santos 2015]
- Zn2+ (the fingers domain of the enzyme contains a zinc ion that is tetrahedrally coordinated by four cysteines); Severe acute respiratory syndrome-related coronavirus [Baez-Santos 2015]

Activators (+):
- L-cysteine (20 mM used in assay conditions); Tabernaemontana divaricata [Dutta 2013]

Inhibitors (-):
- enzyme structure, function and inhibition by designed antiviral compounds, overview. No inhibition by NSC158362. Selectivity of naphthalene-based enzyme inhibitors, overview; Severe acute respiratory syndrome-related coronavirus [Baez-Santos 2015]
- not inhibited by Mg2+, Mn2+, Ca2+, Ni2+ and Co2+ at 0.01 mM, E64, leupeptin and antipain at 0.1 mM, N-ethylmaleimide and chymostatin at 1 mM and cystatin at 0.01 mg/mL respectively; Alphacoronavirus [Han 2005]
- not sensitive to cysteine protease inhibitor E-64d; Alphacoronavirus [Kanjanahaluethai 2004]
- not sensitive to cysteine protease inhibitor E64d; Murine coronavirus [Kanjanahaluethai 2000]
- (4E)-1,7-bis(3,4-dihydroxyphenyl)hept-4-en-3-one (a natural diarylheptanoide inhibitor); Severe acute respiratory syndrome-related coronavirus [Baez-Santos 2015]
- (7R)-5,7-dihydroxy-8-(4-hydroxy-3-methoxyphenyl)-2-(4-hydroxy-4-methylpentyl)-2-methyl-3,4,7,8-tetrahydro-2H,6H-pyrano[3,2-g]chromen-6-one (a natural geranylated flavonoid inhibitor); Severe acute respiratory syndrome-related coronavirus [Baez-Santos 2015]
- 1,6,6-trimethyl-1,2,6,7,8,9-hexahydrophenanthro[1,2-b]furan-10,11-dione (a natural tanshinone inhibitor); Severe acute respiratory syndrome-related coronavirus [Baez-Santos 2015]
- 2-methyl-N-[(1R)-1-(naphthalen-2-yl)ethyl]benzamide (over 90% inhibition at 0.1 mM); Severe acute respiratory syndrome-related coronavirus [Baez-Santos 2015]
- 2-methyl-N-[(1S)-1-(naphthalen-2-yl)ethyl]benzamide (14% inhibition at 0.1 mM); Severe acute respiratory syndrome-related coronavirus [Baez-Santos 2015]
- 2-methyl-N-[1-(naphthalen-2-yl)ethyl]benzamide (racemat); Severe acute respiratory syndrome-related coronavirus [Baez-Santos 2015]
- 5-amino-2-methyl-N-[(1R)-1-(naphthalen-1-yl)ethyl]benzamide (R-isomer, a potent, noncovalent, competitive inhibitor); Severe acute respiratory syndrome-related coronavirus [Baez-Santos 2015]
- 6-Mercaptopurine; Severe acute respiratory syndrome-related coronavirus, porcine epidemic diarrhea virus [Baez-Santos 2015, Chu 2018]
- 6-Mercaptopurine (competitive and reversible inhibitor); Severe acute respiratory syndrome-related coronavirus [Chou 2014]
- 6-thioguanine; Severe acute respiratory syndrome-related coronavirus [Baez-Santos 2015]
- 6-thioguanine (competitive and reversible inhibitor); Severe acute respiratory syndrome-related coronavirus [Chou 2014]
- 6-thioguanine (noncompetitive); porcine epidemic diarrhea virus [Chu 2018]
- Cu2+ (30% inhibition at 0.01 mM); Severe acute respiratory syndrome-related coronavirus [Baez-Santos 2015]
- Cu2+ (weakly inhibited by 70% at 0.01 mM); Alphacoronavirus [Han 2005]
- E-64; Tabernaemontana divaricata [Dutta 2013]
- hydroxypridine-2-thione Zn; Alphacoronavirus [Han 2005]
- hydroxypyridine-2-thione-Zn(II); Severe acute respiratory syndrome-related coronavirus [Baez-Santos 2015]
- N-(1,3-benzodioxol-5-ylmethyl)-1-[(1R)-1-(naphthalen-1-yl)ethyl]piperidine-4-carboxamide; Severe acute respiratory syndrome-related coronavirus [Baez-Santos 2015]
- N-(3-fluorobenzyl)-1-[(1R)-1-(naphthalen-1-yl)ethyl]piperidine-4-carboxamide; Severe acute respiratory syndrome-related coronavirus [Baez-Santos 2015]
- N-(4-fluorobenzyl)-1-[(1R)-1-(naphthalen-1-yl)ethyl]piperidine-4-carboxamide; Severe acute respiratory syndrome-related coronavirus [Baez-Santos 2015]
- N-(4-methoxybenzyl)-1-(naphthalen-1-ylmethyl)piperidine-4-carboxamide; Severe acute respiratory syndrome-related coronavirus [Baez-Santos 2015]
- N-[(2-methoxypyridin-4-yl)methyl]-1-[(1R)-1-(naphthalen-1-yl)ethyl]piperidine-4-carboxamide; Severe acute respiratory syndrome-related coronavirus [Baez-Santos 2015]
- N-[3-(acetylamino)benzyl]-1-[(1R)-1-(naphthalen-1-yl)ethyl]piperidine-4-carboxamide; Severe acute respiratory syndrome-related coronavirus [Baez-Santos 2015]
- N-cyclohexyl-2-aminethanesulfonic acid (the molecule binds near the catalytic triad); Severe acute respiratory syndrome-related coronavirus [Chou 2014]
- N-ethyl-N-phenyldithiocarbaic acid Zn; Alphacoronavirus [Han 2005]
- N-ethyl-N-phenyldithiocarbamic acid-Zn(II); Severe acute respiratory syndrome-related coronavirus [Baez-Santos 2015]
- NSC158011; Severe acute respiratory syndrome-related coronavirus [Baez-Santos 2015]
- Ub-3Br (suicide inhibitor, i.e. ubiquitin(1-75)-3-bromopropylamide); equine arteritis virus [van Kasteren 2013]
- Ubiquitin aldehyde; Alphacoronavirus [Lindner 2005]
- Zn2+; Alphacoronavirus [Han 2005]

Ki:
- 0.00021 mM for Ubiquitin aldehyde; Alphacoronavirus [Lindner 2005]
- 0.00049 mM for 5-amino-2-methyl-N-[(1R)-1-(naphthalen-1-yl)ethyl]benzamide (pH and temperature not specified in the publication); Severe acute respiratory syndrome-related coronavirus [Baez-Santos 2015]
- 0.015 mM for 6-Mercaptopurine (pH 7.4, 30°C); Severe acute respiratory syndrome-related coronavirus [Chou 2014]
- 0.015 mM for 6-thioguanine (pH 7.4, 30°C); Severe acute respiratory syndrome-related coronavirus [Chou 2014]
- 0.0211 mM for 6-thioguanine (pH 6.5, 30°C); porcine epidemic diarrhea virus [Chu 2018]

IC50:
- 0.00015 mM for N-(3-fluorobenzyl)-1-[(1R)-1-(naphthalen-1-yl)ethyl]piperidine-4-carboxamide (pH and temperature not specified in the publication); Severe acute respiratory syndrome-related coronavirus [Baez-Santos 2015]
- 0.0001712 mM for E-64 (mutant enzyme S32T/A67Y, in 50 mM Na-acetate buffer pH 5.0, at 60°C); Tabernaemontana divaricata [Dutta 2013]
- 0.0002137 mM for E-64 (mutant enzyme S32T, in 50 mM Na-acetate buffer pH 5.0, at 60°C); Tabernaemontana divaricata [Dutta 2013]
- 0.0002507 mM for E-64 (mutant enzyme A67Y, in 50 mM Na-acetate buffer pH 5.0, at 60°C); Tabernaemontana divaricata [Dutta 2013]
- 0.00032 mM for N-(1,3-benzodioxol-5-ylmethyl)-1-[(1R)-1-(naphthalen-1-yl)ethyl]piperidine-4-carboxamide (pH and temperature not specified in the publication); Severe acute respiratory syndrome-related coronavirus [Baez-Santos 2015]
- 0.000349 mM for E-64 (wild type enzyme, in 50 mM Na-acetate buffer pH 5.0, at 60°C); Tabernaemontana divaricata [Dutta 2013]
- 0.00035 mM for N-[(2-methoxypyridin-4-yl)methyl]-1-[(1R)-1-(naphthalen-1-yl)ethyl]piperidine-4-carboxamide (pH and temperature not specified in the publication); Severe acute respiratory syndrome-related coronavirus [Baez-Santos 2015]
- 0.00039 mM for N-[3-(acetylamino)benzyl]-1-[(1R)-1-(naphthalen-1-yl)ethyl]piperidine-4-carboxamide (pH and temperature not specified in the publication); Severe acute respiratory syndrome-related coronavirus [Baez-Santos 2015]
- 0.00049 mM for N-(4-fluorobenzyl)-1-[(1R)-1-(naphthalen-1-yl)ethyl]piperidine-4-carboxamide (pH and temperature not specified in the publication); Severe acute respiratory syndrome-related coronavirus [Baez-Santos 2015]
- 0.0006 mM for 5-amino-2-methyl-N-[(1R)-1-(naphthalen-1-yl)ethyl]benzamide (pH and temperature not specified in the publication); Severe acute respiratory syndrome-related coronavirus [Baez-Santos 2015]
- 0.0008 mM for 1,6,6-trimethyl-1,2,6,7,8,9-hexahydrophenanthro[1,2-b]furan-10,11-dione (pH and temperature not specified in the publication); Severe acute respiratory syndrome-related coronavirus [Baez-Santos 2015]
- 0.0033 mM for N-ethyl-N-phenyldithiocarbamic acid-Zn(II) (pH and temperature not specified in the publication); Severe acute respiratory syndrome-related coronavirus [Baez-Santos 2015]
- 0.0037 mM for hydroxypyridine-2-thione-Zn(II) (pH and temperature not specified in the publication); Severe acute respiratory syndrome-related coronavirus [Baez-Santos 2015]
- 0.0041 mM for (4E)-1,7-bis(3,4-dihydroxyphenyl)hept-4-en-3-one (pH and temperature not specified in the publication); Severe acute respiratory syndrome-related coronavirus [Baez-Santos 2015]
- 0.005 mM for (7R)-5,7-dihydroxy-8-(4-hydroxy-3-methoxyphenyl)-2-(4-hydroxy-4-methylpentyl)-2-methyl-3,4,7,8-tetrahydro-2H,6H-pyrano[3,2-g]chromen-6-one (pH and temperature not specified in the publication); Severe acute respiratory syndrome-related coronavirus [Baez-Santos 2015]
- 0.005 mM for 6-thioguanine (pH and temperature not specified in the publication); Severe acute respiratory syndrome-related coronavirus [Baez-Santos 2015]
- 0.0087 mM for 2-methyl-N-[(1R)-1-(naphthalen-2-yl)ethyl]benzamide (pH and temperature not specified in the publication); Severe acute respiratory syndrome-related coronavirus [Baez-Santos 2015]
- 0.0137 mM for 6-thioguanine (pH 6.5, 30°C); porcine epidemic diarrhea virus [Chu 2018]
- 0.0201 mM for 2-methyl-N-[1-(naphthalen-2-yl)ethyl]benzamide (racemate, pH and temperature not specified in the publication); Severe acute respiratory syndrome-related coronavirus [Baez-Santos 2015]
- 0.0216 mM for 6-Mercaptopurine (pH and temperature not specified in the publication); Severe acute respiratory syndrome-related coronavirus [Baez-Santos 2015]
- 0.0581 mM for 6-Mercaptopurine (pH 6.5, 30°C); porcine epidemic diarrhea virus [Chu 2018]
- 0.059 mM for N-(4-methoxybenzyl)-1-(naphthalen-1-ylmethyl)piperidine-4-carboxamide (pH and temperature not specified in the publication); Severe acute respiratory syndrome-related coronavirus [Baez-Santos 2015]

KM:
- Michaelis-Menten steady-state enzyme-kinetics of wild-type and mutant enzymes, overview; Severe acute respiratory syndrome-related coronavirus [Chou 2014]
- 0.0186 mM for Dabcyl-FRLKGGAPIKGV-Edans (wild-type, pH 6.5, 30°C); porcine epidemic diarrhea virus [Chu 2018]
- 0.021 mM for Abz-FRLKGGAPIKGV-N-(2,4-dinitrophenyl)-ethylenediamine (at pH 5.25); Alphacoronavirus [Han 2005]
- 0.0321 mM for Dabcyl-FRLKGGAPIKGV-Edans (mutant T39W, pH 6.5, 30°C); porcine epidemic diarrhea virus [Chu 2018]
- 0.0396 mM for Dabcyl-FKKKGGGDVKE-Edans (mutant T39W, pH 6.5, 30°C); porcine epidemic diarrhea virus [Chu 2018]
- 0.0616 mM for Dabcyl-FKKKGGGDVKE-Edans (wild-type, pH 6.5, 30°C); porcine epidemic diarrhea virus [Chu 2018]
- 0.064 mM for Abz-FRLKGGAPIKGV-N-(2,4-dinitrophenyl)-ethylenediamine (at pH 6.05); Alphacoronavirus [Han 2005]
- 0.0654 mM for Abz-FRLKGGAPIKGV-N-(2,4-dinitrophenyl)-ethylenediamine (at pH 6.82); Alphacoronavirus [Han 2005]
- 0.068 mM for Abz-FRLKGGAPIKGV-N-(2,4-dinitrophenyl)-ethylenediamine (at pH 9.2); Alphacoronavirus [Han 2005]
- 0.0704 mM for Abz-FRLKGGAPIKGV-N-(2,4-dinitrophenyl)-ethylenediamine (at pH 9.8); Alphacoronavirus [Han 2005]
- 0.0714 mM for Abz-FRLKGGAPIKGV-N-(2,4-dinitrophenyl)-ethylenediamine (at pH 8.65); Alphacoronavirus [Han 2005]
- 0.072 mM for Abz-FRLKGGAPIKGV-N-(2,4-dinitrophenyl)-ethylenediamine (at pH 8.01); Alphacoronavirus [Han 2005]
- 0.0772 mM for Abz-FRLKGGAPIKGV-N-(2,4-dinitrophenyl)-ethylenediamine (at pH 7.42); Alphacoronavirus [Han 2005]
- 0.09687 mM for N-benzoyl-Phe-Val-Arg-4-nitroanilide (mutant enzyme S32T/A67Y, in 50 mM Na-acetate buffer pH 5.0, at 60°C); Tabernaemontana divaricata [Dutta 2013]
- 0.1273 mM for N-benzoyl-Phe-Val-Arg-4-nitroanilide (wild type enzyme, in 50 mM Na-acetate buffer pH 5.0, at 60°C); Tabernaemontana divaricata [Dutta 2013]
- 0.1499 mM for N-benzoyl-Phe-Val-Arg-4-nitroanilide (mutant enzyme S32T, in 50 mM Na-acetate buffer pH 5.0, at 60°C); Tabernaemontana divaricata [Dutta 2013]
- 0.1769 mM for N-benzoyl-Phe-Val-Arg-4-nitroanilide (mutant enzyme A67Y, in 50 mM Na-acetate buffer pH 5.0, at 60°C); Tabernaemontana divaricata [Dutta 2013]
- 0.185 mM for FRLKGGAPIKGV; Alphacoronavirus [Han 2005]
- 0.67 mM for Z-LRGG-7-amido-4-methylcoumarin (in 20 mM Tris-HCl, pH 7.5, 0.1 mg/ml BSA, 150 mM NaCl, 2 mM dithiothreitol, at 25°C); infectious bronchitis virus [Kong 2015]
- 0.73 mM for ubiquitin-7-amido-4-trifluoromethylcoumarin (recombinant wild-type enzyme, pH 7.4, 30°C); Severe acute respiratory syndrome-related coronavirus [Chou 2014]
- 1.01 mM for ubiquitin-7-amido-4-trifluoromethylcoumarin (recombinant mutant E168R, pH 7.4, 30°C); Severe acute respiratory syndrome-related coronavirus [Chou 2014]
- 1.1 mM for ubiquitin-7-amido-4-trifluoromethylcoumarin (recombinant mutant E168D, pH 7.4, 30°C); Severe acute respiratory syndrome-related coronavirus [Chou 2014]
- 1.2 mM for ubiquitin-7-amido-4-trifluoromethylcoumarin (recombinant mutant L163Q, pH 7.4, 30°C); Severe acute respiratory syndrome-related coronavirus [Chou 2014]
- 1.26 mM for ubiquitin-7-amido-4-trifluoromethylcoumarin (recombinant mutant E168A, pH 7.4, 30°C); Severe acute respiratory syndrome-related coronavirus [Chou 2014]
- 1.35 mM for ubiquitin-7-amido-4-trifluoromethylcoumarin (recombinant mutant Y265F, pH 7.4, 30°C); Severe acute respiratory syndrome-related coronavirus [Chou 2014]
- 2.48 mM for ubiquitin-7-amido-4-trifluoromethylcoumarin (recombinant mutant Y265A, pH 7.4, 30°C); Severe acute respiratory syndrome-related coronavirus [Chou 2014]
- 3.23 mM for Z-KKAG-7-amido-4-methylcoumarin (in 20 mM Tris-HCl, pH 7.5, 0.1 mg/ml BSA, 150 mM NaCl, 2 mM dithiothreitol, at 25°C); infectious bronchitis virus [Kong 2015]
- 3.33 mM for ubiquitin-7-amido-4-trifluoromethylcoumarin (recombinant mutant D165A, pH 7.4, 30°C); Severe acute respiratory syndrome-related coronavirus [Chou 2014]

kcat:
- 0.0011 s-1 for Dabcyl-FRLKGGAPIKGV-Edans (wild-type, pH 6.5, 30°C); porcine epidemic diarrhea virus [Chu 2018]
- 0.0041 s-1 for Dabcyl-FKKKGGGDVKE-Edans (mutant T39W, pH 6.5, 30°C); porcine epidemic diarrhea virus [Chu 2018]
- 0.005 s-1 for Dabcyl-FKKKGGGDVKE-Edans (wild-type, pH 6.5, 30°C); porcine epidemic diarrhea virus [Chu 2018]
- 0.01 s-1 for ubiquitin-7-amido-4-trifluoromethylcoumarin (recombinant mutant Y265A, pH 7.4, 30°C); Severe acute respiratory syndrome-related coronavirus [Chou 2014]
- 0.0175 s-1 for Dabcyl-FRLKGGAPIKGV-Edans (mutant T39W, pH 6.5, 30°C); porcine epidemic diarrhea virus [Chu 2018]
- 0.023 s-1 for Abz-FRLKGGAPIKGV-N-(2,4-dinitrophenyl)-ethylenediamine (at pH 5.25); Alphacoronavirus [Han 2005]
- 0.025 s-1 for FRLKGGAPIKGV; Alphacoronavirus [Han 2005]
- 0.04 s-1 for ubiquitin-7-amido-4-trifluoromethylcoumarin (recombinant mutant D165A, pH 7.4, 30°C); Severe acute respiratory syndrome-related coronavirus [Chou 2014]
- 0.09 s-1 for ubiquitin-7-amido-4-trifluoromethylcoumarin (recombinant mutant L163Q, pH 7.4, 30°C); Severe acute respiratory syndrome-related coronavirus [Chou 2014]
- 0.1 s-1 for Abz-FRLKGGAPIKGV-N-(2,4-dinitrophenyl)-ethylenediamine (at pH 9.8); Alphacoronavirus [Han 2005]
- 0.198 s-1 for Abz-FRLKGGAPIKGV-N-(2,4-dinitrophenyl)-ethylenediamine (at pH 6.05); Alphacoronavirus [Han 2005]
- 0.23 s-1 for N-benzoyl-Phe-Val-Arg-4-nitroanilide (wild type enzyme, in 50 mM Na-acetate buffer pH 5.0, at 60°C); Tabernaemontana divaricata [Dutta 2013]
- 0.233 s-1 for Abz-FRLKGGAPIKGV-N-(2,4-dinitrophenyl)-ethylenediamine (at pH 9.2); Alphacoronavirus [Han 2005]
- 0.29 s-1 for ubiquitin-7-amido-4-trifluoromethylcoumarin (recombinant mutant E168A, pH 7.4, 30°C); Severe acute respiratory syndrome-related coronavirus [Chou 2014]
- 0.33 s-1 for Abz-FRLKGGAPIKGV-N-(2,4-dinitrophenyl)-ethylenediamine (at pH 7.42); Alphacoronavirus [Han 2005]
- 0.343 s-1 for Abz-FRLKGGAPIKGV-N-(2,4-dinitrophenyl)-ethylenediamine (at pH 6.82); Alphacoronavirus [Han 2005]
- 0.36 s-1 for ubiquitin-7-amido-4-trifluoromethylcoumarin (recombinant mutant E168R, pH 7.4, 30°C); Severe acute respiratory syndrome-related coronavirus [Chou 2014]
- 0.363 s-1 for Abz-FRLKGGAPIKGV-N-(2,4-dinitrophenyl)-ethylenediamine (at pH 8.01); Alphacoronavirus [Han 2005]
- 0.366 s-1 for Abz-FRLKGGAPIKGV-N-(2,4-dinitrophenyl)-ethylenediamine (at pH 8.65); Alphacoronavirus [Han 2005]
- 0.61 s-1 for ubiquitin-7-amido-4-trifluoromethylcoumarin (recombinant mutant E168D, pH 7.4, 30°C); Severe acute respiratory syndrome-related coronavirus [Chou 2014]
- 0.61 s-1 for ubiquitin-7-amido-4-trifluoromethylcoumarin (recombinant mutant Y265F, pH 7.4, 30°C); Severe acute respiratory syndrome-related coronavirus [Chou 2014]
- 0.79 s-1 for ubiquitin-7-amido-4-trifluoromethylcoumarin (recombinant wild-type enzyme, pH 7.4, 30°C); Severe acute respiratory syndrome-related coronavirus [Chou 2014]
- 1.43 s-1 for N-benzoyl-Phe-Val-Arg-4-nitroanilide (mutant enzyme S32T/A67Y, in 50 mM Na-acetate buffer pH 5.0, at 60°C); Tabernaemontana divaricata [Dutta 2013]
- 2.23 s-1 for N-benzoyl-Phe-Val-Arg-4-nitroanilide (mutant enzyme S32T, in 50 mM Na-acetate buffer pH 5.0, at 60°C); Tabernaemontana divaricata [Dutta 2013]
- 2.65 s-1 for N-benzoyl-Phe-Val-Arg-4-nitroanilide (mutant enzyme A67Y, in 50 mM Na-acetate buffer pH 5.0, at 60°C); Tabernaemontana divaricata [Dutta 2013]

kcat/KM:
- 0.01 mM-1 s-1 for ubiquitin-7-amido-4-trifluoromethylcoumarin (recombinant mutant Y265A, pH 7.4, 30°C); Severe acute respiratory syndrome-related coronavirus [Chou 2014]
- 0.045 mM-1 s-1 for RLRGG-7-amido-4-methylcoumarin (wild type enzyme, at pH 8.0 and 37°C); equine arteritis virus [van Kasteren 2013]
- 0.055 mM-1 s-1 for Dabcyl-FRLKGGAPIKGV-Edans (mutant T39W, pH 6.5, 30°C); porcine epidemic diarrhea virus [Chu 2018]
- 0.058 mM-1 s-1 for Dabcyl-FRLKGGAPIKGV-Edans (wild-type, pH 6.5, 30°C); porcine epidemic diarrhea virus [Chu 2018]
- 0.065 mM-1 s-1 for RLRGG-7-amido-4-methylcoumarin (mutant enzyme I353R, at pH 8.0 and 37°C); equine arteritis virus [van Kasteren 2013]
- 0.08 mM-1 s-1 for ubiquitin-7-amido-4-trifluoromethylcoumarin (recombinant mutant D165A, pH 7.4, 30°C); Severe acute respiratory syndrome-related coronavirus [Chou 2014]
- 0.082 mM-1 s-1 for Dabcyl-FKKKGGGDVKE-Edans (wild-type, pH 6.5, 30°C); porcine epidemic diarrhea virus [Chu 2018]
- 0.103 mM-1 s-1 for Dabcyl-FKKKGGGDVKE-Edans (mutant T39W, pH 6.5, 30°C); porcine epidemic diarrhea virus [Chu 2018]
- 0.155 mM-1 s-1 for RLRGG-7-amido-4-methylcoumarin (mutant enzyme I353W, at pH 8.0 and 37°C); equine arteritis virus [van Kasteren 2013]
- 0.23 mM-1 s-1 for ubiquitin-7-amido-4-trifluoromethylcoumarin (recombinant mutant E168A, pH 7.4, 30°C); Severe acute respiratory syndrome-related coronavirus [Chou 2014]
- 0.36 mM-1 s-1 for ubiquitin-7-amido-4-trifluoromethylcoumarin (recombinant mutant L163Q, pH 7.4, 30°C); Severe acute respiratory syndrome-related coronavirus [Chou 2014]
- 0.413 mM-1 s-1 for ubiquitin-aminomethylcoumarin (mutant enzyme I353R, at pH 8.0 and 37°C); equine arteritis virus [van Kasteren 2013]
- 0.45 mM-1 s-1 for ubiquitin-7-amido-4-trifluoromethylcoumarin (recombinant mutant Y265F, pH 7.4, 30°C); Severe acute respiratory syndrome-related coronavirus [Chou 2014]
- 0.55 mM-1 s-1 for ubiquitin-7-amido-4-trifluoromethylcoumarin (recombinant mutant E168D, pH 7.4, 30°C); Severe acute respiratory syndrome-related coronavirus [Chou 2014]
- 1.01 mM-1 s-1 for ubiquitin-7-amido-4-trifluoromethylcoumarin (recombinant mutant E168R, pH 7.4, 30°C); Severe acute respiratory syndrome-related coronavirus [Chou 2014]
- 1.08 mM-1 s-1 for ubiquitin-7-amido-4-trifluoromethylcoumarin (recombinant wild-type enzyme, pH 7.4, 30°C); Severe acute respiratory syndrome-related coronavirus [Chou 2014]
- 1.741 mM-1 s-1 for ubiquitin-aminomethylcoumarin (mutant enzyme I353W, at pH 8.0 and 37°C); equine arteritis virus [van Kasteren 2013]
- 1.8 mM-1 s-1 for N-benzoyl-Phe-Val-Arg-4-nitroanilide (wild type enzyme, in 50 mM Na-acetate buffer pH 5.0, at 60°C); Tabernaemontana divaricata [Dutta 2013]
- 14.75 mM-1 s-1 for N-benzoyl-Phe-Val-Arg-4-nitroanilide (mutant enzyme A67Y, in 50 mM Na-acetate buffer pH 5.0, at 60°C); Tabernaemontana divaricata [Dutta 2013]
- 14.76 mM-1 s-1 for N-benzoyl-Phe-Val-Arg-4-nitroanilide (mutant enzyme S32T/A67Y, in 50 mM Na-acetate buffer pH 5.0, at 60°C); Tabernaemontana divaricata [Dutta 2013]
- 14.87 mM-1 s-1 for N-benzoyl-Phe-Val-Arg-4-nitroanilide (mutant enzyme S32T, in 50 mM Na-acetate buffer pH 5.0, at 60°C); Tabernaemontana divaricata [Dutta 2013]
- 17 mM-1 s-1 for ubiquitin-aminomethylcoumarin (wild type enzyme, at pH 8.0 and 37°C); equine arteritis virus [van Kasteren 2013]

References:
[Teng 1999] Teng, H.; Pinon, J.D.; Weiss, S.R. Expression of murine coronavirus recombinant papain-like proteinase: efficient cleavage is dependent on the lengths of both the substrate and the proteinase polypeptide (1999), J. Virol., 73, 2658-2666.
[Kanjanahaluethai 2000] Kanjanahaluethai, A.; Baker, S.C. Identification of mouse hepatitis virus papain-like proteinase 2 activity (2000), J. Virol., 74, 7911-7921.
[Han 2005] Han, Y.S.; Chang, G.G.; Juo, C.G.; Lee, H.J.; Yeh, S.H.; Hsu, J.T.; Chen, X. Papain-like protease 2 (PLP2) from severe acute respiratory syndrome coronavirus (SARS-CoV): expression, purification, characterization, and inhibition (2005), Biochemistry, 44, 10349-10359.
[Kanjanahaluethai 2004] Kanjanahaluethai, A.; Baker, S.C. Coronavirus papain-like endopeptidases (2004), Handbook of Proteolytic Enzymes (Barrett, A. J. , Rawlings, N. D. , Woessner, J. F. , eds. )Academic Press, 2, 1265-1269.
[Barretto 2005] Barretto, N.; Jukneliene, D.; Ratia, K.; Chen, Z.; Mesecar, A.D.; Baker, S.C. The papain-like protease of severe acute respiratory syndrome coronavirus has deubiquitinating activity (2005), J. Virol., 79, 15189-15198.
[Lindner 2005] Lindner, H.A.; Fotouhi-Ardakani, N.; Lytvyn, V.; Lachance, P.; Sulea, T.; Menard, R. The papain-like protease from the severe acute respiratory syndrome coronavirus is a deubiquitinating enzyme (2005), J. Virol., 79, 15199-15208.
[Ratia 2006] Ratia, K.; Saikatendu, K.S.; Santarsiero, B.D.; Barretto, N.; Baker, S.C.; Stevens, R.C.; Mesecar, A.D. Severe acute respiratory syndrome coronavirus papain-like protease: structure of a viral deubiquitinating enzyme (2006), Proc. Natl. Acad. Sci. USA, 103, 5717-5722.
[Ziebuhr 2007] Ziebuhr, J.; Schelle, B.; Karl, N.; Minskaia, E.; Bayer, S.; Siddell, S.G.; Gorbalenya, A.E.; Thiel, V. Human coronavirus 229E papain-like proteases have overlapping specificities but distinct functions in viral replication (2007), J. Virol., 81, 3922-3932.
[Chen 2007] Chen, Z.; Wang, Y.; Ratia, K.; Mesecar, A.D.; Wilkinson, K.D.; Baker, S.C. Proteolytic processing and deubiquitinating activity of papain-like proteases of human coronavirus NL63 (2007), J. Virol., 81, 6007-6018.
[Chaudhuri 2011] Chaudhuri, R.; Tang, S.; Zhao, G.; Lu, H.; Case, D.A.; Johnson, M.E. Comparison of SARS and NL63 papain-like protease binding sites and binding site dynamics: inhibitor design implications (2011), J. Mol. Biol., 414, 272-288.
[Wang 2011] Wang, G.; Chen, G.; Zheng, D.; Cheng, G.; Tang, H. PLP2 of mouse hepatitis virus A59 (MHV-A59) targets TBK1 to negatively regulate cellular type I interferon signaling pathway (2011), PLoS ONE, 6, e17192.
[Sun 2010] Sun, L.; Yang, Y.; Liu, D.; Xing, Y.; Chen, X.; Chen, Z. Deubiquitinase activity and regulation of antiviral innate immune responses by papain-like proteases of human coronavirus NL63 (2010), Prog. Biochem. Biophys., 37, 871-880.
[Chou 2014] Chou, C.Y.; Lai, H.Y.; Chen, H.Y.; Cheng, S.C.; Cheng, K.W.; Chou, Y.W. Structural basis for catalysis and ubiquitin recognition by the severe acute respiratory syndrome coronavirus papain-like protease (2014), Acta Crystallogr. Sect. D, 70, 572-581.
[Baez-Santos 2015] Baez-Santos, Y.M.; St John, S.E.; Mesecar, A.D. The SARS-coronavirus papain-like protease: structure, function and inhibition by designed antiviral compounds (2015), Antiviral Res., 115, 21-38.
[Kong 2015] Kong, L.; Shaw, N.; Yan, L.; Lou, Z.; Rao, Z. Structural view and substrate specificity of papain-like protease from avian infectious bronchitis virus (2015), J. Biol. Chem., 290, 7160-7168.
[Xing 2013] Xing, Y.; Chen, J.; Tu, J.; Zhang, B.; Chen, X.; Shi, H.; Baker, S.C.; Feng, L.; Chen, Z. The papain-like protease of porcine epidemic diarrhea virus negatively regulates type I interferon pathway by acting as a viral deubiquitinase (2013), J. Gen. Virol., 94, 1554-1567.
[Dutta 2013] Dutta, S.; Dattagupta, J.K.; Biswas, S. Enhancement of proteolytic activity of a thermostable papain-like protease by structure-based rational design (2013), PLoS ONE, 8, e62619.
[van Kasteren 2013] van Kasteren, P.B.; Bailey-Elkin, B.A.; James, T.W.; Ninaber, D.K.; Beugeling, C.; Khajehpour, M.; Snijder, E.J.; Mark, B.L.; Kikkert, M. Deubiquitinase function of arterivirus papain-like protease 2 suppresses the innate immune response in infected host cells (2013), Proc. Natl. Acad. Sci. USA, 110, E838-E847.
[Chu 2018] Chu, H.F.; Chen, C.C.; Moses, D.C.; Chen, Y.H.; Lin, C.H.; Tsai, Y.C.; Chou, C.Y. Porcine epidemic diarrhea virus papain-like protease 2 can be noncompetitively inhibited by 6-thioguanine (2018), Antiviral Res., 158, 199-205 .
[Mielech 2015] Mielech, A.M.; Deng, X.; Chen, Y.; Kindler, E.; Wheeler, D.L.; Mesecar, A.D.; Thiel, V.; Perlman, S.; Baker, S.C. Murine coronavirus ubiquitin-like domain is important for papain-like protease stability and viral pathogenesis (2015), J. Virol., 89, 4907-4917 .
[van Kasteren 2015] van Kasteren, P.B.; Knaap, R.C.; van den Elzen, P.; Snijder, E.J.; Balasuriya, U.B.; van den Born, E.; Kikkert, M. In vivo assessment of equine arteritis virus vaccine improvement by disabling the deubiquitinase activity of papain-like protease 2 (2015), Vet. Microbiol., 178, 132-137 .